Metabolic Alterations Induce Oxidative Stress in Diabetic and Failing Hearts: Different Pathways, Same Outcome
Metabolic Alterations Induce Oxidative Stress in Diabetic and Failing Hearts: Different Pathways, Same Outcome. David Roul, et al. Antioxid Redox Signal. 2015 Jun 10;22(17):1502-1514. PMC4449624, F6

Different metabolic pathways lead to oxidative stress in dCM and HF. In dCM, hyperglycemia induces both oxPPP and polyol pathway activation while glycolysis is reduced due to completion by FFA. Increased reducing equivalents feed the overexpressed NAD(P)H oxidase (Nox) and uncoupled NOS, thus increasing ROS generation. In HF, glucose utilization by cardiomyocytes is increased due to concomitant downregulation of FFA catabolism. A pathologically higher fraction of glucose may then be utilized by the upregulated oxPPP, which provides NADPH for Nox and uncoupled NOS, thus increasing ROS generation. On the other hand, the polyol pathway might play a very minor role in this pathological condition. HF, heart failure.
